Aliphatic-S-hydroxynitriles (cpd22331) in ModelSEED biochemistry

formula C2H2NOR, charge 0; SMILES *[C@H](O)C#N

Synonyms: a monosubstituted aliphatic (S)-hydroxynitrile; an aliphatic (S)-hydroxynitrile; an aromatic (S)-hydroxynitrile; aromatic (S)-hydroxynitriles; aryl (S)-hydroxynitrile; aryl (S)-hydroxynitriles; monosubstituted aliphatic (S)-cyanohydrins; monosubstituted aliphatic (S)-hydroxynitrile

MetaCyc Aliphatic-S-hydroxynitriles; ChEBI 138306, 140596

Consumed in:
- Aliphatic-S-hydroxynitriles <=> HCN + Aliphatic-aldehydes-or-ketones (rxn22085, EC 4.1.2.47)
- Aliphatic-S-hydroxynitriles <=> HCN + RCHO (rxn53745)
- Aliphatic-S-hydroxynitriles <=> HCN + an_aldehyde (rxn54127)